Curated lipid reactions of one Homo sapiens enzyme (SwissLipids):

- CMP-N-acetyl-beta-neuraminate + Lactosyl ceramide (d18:1(4E)) => H+ + Ganglioside GM3 (d18:1) + CMP(2-) [RHEA:18418]
- Ganglioside GA2 (d18:1(4E)/18:0) + CMP-N-acetyl-beta-neuraminate => Ganglioside GM2 (d18:1(4E)/18:0) + H+ + CMP(2-) [RHEA:41777]
- β-D-Gal-(1↔1ʼ)-Cer + CMP-N-acetyl-β-neuraminate => CMP + ganglioside GM4 + H+ [RHEA:41781]
- Ganglioside GA1 (d18:1(4E)/18:0) + CMP-N-acetyl-beta-neuraminate => H+ + Ganglioside GM1 (d18:1(4E)/18:0) + CMP(2-) [RHEA:41785]
- CMP-N-acetyl-beta-neuraminate + Galactosyl ceramide (d18:1(4E)) => CMP(2-) + H+ + Ganglioside GM4 (d18:1) [RHEA:47601]
- Ganglioside GA2 (d18:1) + CMP-N-acetyl-beta-neuraminate => CMP(2-) + Ganglioside GM2 (d18:1) + H+ [RHEA:48417]
- CMP-N-acetyl-beta-neuraminate + Ganglioside GA1 (d18:1) => H+ + Ganglioside GM1 (d18:1) + CMP(2-) [RHEA:48421]

This is ST3GAL5 (Lactosylceramide alpha-2,3-sialyltransferase, Q9UNP4, 3), Homo sapiens.